# UDPglucuronate beta-D-glucuronosyltransferase (acceptor-unspecific)
KEGG reaction R09428

[Equation]
UDP-glucuronate + Acceptor <=> UDP + Acceptor beta-D-glucuronoside

[Compounds]
  UDP (C00015, C9H14N2O12P2)
  UDP-glucuronate (C00167, C15H22N2O18P2)
  Acceptor (C19645)
  Acceptor beta-D-glucuronoside (C19646)

[Substrate-product pairs]
  UDP / UDP-glucuronate (RC00005)

[Enzymes]
  glucuronosyltransferase (EC 2.4.1.17)

[Orthologs]
  glucuronosyltransferase (UGT, K00699): human UGT2B11, UGT2A1, UGT2B28, UGT1A10, UGT1A8, UGT1A7, UGT1A6, UGT1A5, UGT1A9, UGT1A4, UGT1A1, UGT1A3, UGT2A2, UGT2B4, UGT2B7, UGT2B10, UGT2B15, UGT2B17, UGT2A3

[Cross-references]
  RHEA: 21035
